PRKCSH: innate immunity interactions
Curated in InnateDB. Organism: Homo sapiens.

PRKCSH interacts with EGR1 (physical association; PRKCSH dna). chromatin immunoprecipitation assay, prostate cancer cell line, PMID 19032775
PRKCSH interacts with PRKCZ (physical association). two hybrid, PMID 15707389; pull down, kidney, PMID 15707389